CXCL16
Organism: Homo sapiens
Identifier: Q9H2A7
Protein name: C-X-C motif chemokine 16

Regulation collected from pathway and interaction resources:
1. Signalling regulators without a cited paper, each activates CXCL16: ADAM10, IFNG [Wang]
2. FOS (Protein c-Fos) induces transcription of CXCL16 [CytReg, GEREDB; PMID 15890643]
3. FOSB+JUN complex induces transcription of CXCL16 [CytReg, ExTRI, GEREDB; PMID 15890643]
4. FOSB+JUNB complex induces transcription of CXCL16 [CytReg, ExTRI, GEREDB; PMID 15890643]
5. FOSB+JUND complex induces transcription of CXCL16 [CytReg, ExTRI, GEREDB; PMID 15890643]
6. FOSL1+JUN complex induces transcription of CXCL16 [CytReg, ExTRI, GEREDB; PMID 15890643]
7. FOSL1+JUNB complex induces transcription of CXCL16 [CytReg, ExTRI, GEREDB; PMID 15890643]
8. FOSL1+JUND complex induces transcription of CXCL16 [CytReg, ExTRI, GEREDB; PMID 15890643]
9. FOSL2+JUN complex induces transcription of CXCL16 [CytReg, ExTRI, GEREDB; PMID 15890643]
10. FOSL2+JUNB complex induces transcription of CXCL16 [CytReg, ExTRI, GEREDB; PMID 15890643]
11. FOSL2+JUND complex induces transcription of CXCL16 [CytReg, ExTRI, GEREDB; PMID 15890643]
12. FOS+JUN complex induces transcription of CXCL16 [CytReg, ExTRI, GEREDB; PMID 15890643]
13. FOS+JUNB complex induces transcription of CXCL16 [CytReg, ExTRI, GEREDB; PMID 15890643]
14. FOS+JUND complex induces transcription of CXCL16 [CytReg, ExTRI, GEREDB; PMID 15890643]
15. HIF1A (Hypoxia-inducible factor 1-alpha) regulates transcription of CXCL16 [HTRIdb; PMID 19828020]
16. JUN complex induces transcription of CXCL16 [CytReg, ExTRI, GEREDB; PMID 15890643]
17. JUN (Transcription factor Jun) induces transcription of CXCL16 [CytReg, GEREDB; PMID 15890643]
18. JUNB complex induces transcription of CXCL16 [CytReg, ExTRI, GEREDB; PMID 15890643]
19. JUNB+JUND complex induces transcription of CXCL16 [CytReg, ExTRI, GEREDB; PMID 15890643]
20. JUND complex induces transcription of CXCL16 [CytReg, ExTRI, GEREDB; PMID 15890643]
21. JUN+JUNB complex induces transcription of CXCL16 [CytReg, ExTRI, GEREDB; PMID 15890643]
22. JUN+JUND complex induces transcription of CXCL16 [CytReg, ExTRI, GEREDB; PMID 15890643]

Intercellular roles and location: cell surface, cell surface ligand, ecm, extracellular, intracellular, plasma membrane, plasma membrane transmembrane, receptor, secreted, transmembrane